Candidate Homo sapiens genes, from OCR of the figure and alias matching: ACE2, CASR, MTOR

Caption: Possible signaling mechanisms of amino acids in intestinal inflammation in the ECs are illustrated. Amino acids ameliorate intestinal inflammation by impressing NF-κB and MAPK pathway. Amino acids activate Nrf2 pathway to regulate intestinal inflammation via inhibiting oxidative stress and the expressions of proinflammatory cytokines. Amino acids activate iNOS to inhibit NF-κB pathway by the production of NO. ACE2 combines B0AT1 to regulate uptake of Trp in IECs, which activates expressions of antimicrobial peptides to regulate intestinal microbiota. ACE2 illuminate intestinal inflammation by regulating innate immune responses and intestinal microbiota is not shown in the figure. GCN2 regulates intestinal inflammation by inhibiting inflammasome activation, triggering autophagy, and preventing oxidative stress. CaSR activated by Trp exerts anti-inflammation roles via activating the complex of Β-arrestin 2 (β-arr2) to inhibit NF-κB and MAPK pathway in IECs. After being activated by amino acids, mTOR signaling could inhibit autophagy.
Paper: Functions and Signaling Pathways of Amino Acids in Intestinal Inflammation. Fang He, et al. Biomed Res Int. 2018;2018:9171905. PMC5846438, Figure 1
Pathway figure: Possible signaling mechanisms of amino acids in intestinal inflammation in the ECs are illustrated
